Ferroptosis, necroptosis, and pyroptosis in the occurrence and development of ovarian cancer
Ferroptosis, necroptosis, and pyroptosis in the occurrence and development of ovarian cancer. Chunmei Zhang, et al. Front Immunol. 2022;13:920059. PMC9361070, F1

Mechanisms of amino acids and lipid metabolism in ferroptosis. Cysteine can be transported into the cell, whereas glutamate can be transported out of the cell by the Xc-system. Cysteine can be used to synthesize glutathione to maintain the balance of the redox state, and it can also be synthesized through the transsulfurization pathway blocked by CARS. Glutamate can be converted to a-KG by transaminase or GLUD1 pathway and participate in TCA, thereby generating ROS. PUFAs derived from cell membranes can be catalyzed by ACSL4 and LPCAT to PUFA-PE, and PUFA-PE can be peroxidized by the LOX family. FSP1 and coenzyme Q also play an important role in the antioxidant system of coenzyme Q.

Automatic matches of the figure's words to Homo sapiens gene names (unchecked): GPX4, SLC3A2, GLUD1, ACSL4, LPCAT3, LOX
